Siroheme synthase (cysG, b3368, UniProt P0AEA8); also called Uroporphyrinogen-III C-methyltransferase, Urogen III methylase, SUMT, Uroporphyrinogen III methylase, UROM, Precorrin-2 dehydrogenase, Sirohydrochlorin ferrochelatase

Organism: Escherichia coli K-12 MG1655
EC: 2.1.1.107, 1.3.1.76, 4.99.1.4
General function: Involved in methyltransferase activity
Specific function: Multifunctional enzyme that catalyzes the SAM-dependent methylation of uroporphyrinogen III at position C-2 and C-7 to form precorrin-2 and then position C-12 or C-18 to form trimethylpyrrocorphin 2. It also catalyzes the conversion of precorrin-2 into siroheme. This reaction consists of the NAD- dependent oxidation of precorrin-2 into sirohydrochlorin and its subsequent ferrochelation into siroheme

Reactions
Uroporphyrinogen III + S-adenosyl-L-methionine => Hydrogen ion + S-Adenosylhomocysteine + Precorrin-1
Precorrin-2 + NAD => NADH + Hydrogen ion + Sirohydrochlorin

Metabolites
Fe2+; Hydrogen ion; Iron; NAD; NADH; Precorrin 2; Precorrin-1; S-Adenosylhomocysteine; S-Adenosylmethionine; Siroheme; Sirohydrochlorin; Uroporphyrin III; Uroporphyrinogen III

Gene Ontology
Function: binding; catalytic activity; methyltransferase activity; transferase activity; transferase activity, transferring one-carbon groups
Process: metabolic process; nitrogen compound metabolic process; oxidation reduction; porphyrin biosynthetic process; porphyrin metabolic process; tetrapyrrole metabolic process

References
PMID 2543955, PMID 9278503, PMID 16738553, PMID 2200672, PMID 8243665, PMID 2407234, PMID 2407558